Organism: Influenza A virus (A/Chile/1/1983(H1N1))
EC: 3.2.1.18
Specific function: Catalyzes the removal of terminal sialic acid residues from viral and cellular glycoconjugates. Cleaves off the terminal sialic acids on the glycosylated HA during virus budding to facilitate virus release. Additionally helps virus spread through the circulation by further removing sialic acids from the cell surface. These cleavages prevent self-aggregation and ensure the efficient spread of the progeny virus from cell to cell. Otherwise, infection would be limited to one round of replication. Described as a receptor-destroying enzyme because it cleaves a terminal sialic acid from the cellular receptors. May facilitate viral invasion of the upper airways by cleaving the sialic acid moieties on the mucin of the airway epithelial cells. Likely to plays a role in the budding process through its association with lipid rafts during intracellular transport. May additionally display a raft-association independent effect on budding. Plays a role in the determination of host range restriction on replication and virulence. Sialidase activity in late endosome/lysosome traffic seems to enhance virus replication.
Domains: Neur (PF00064)

## Gene Ontology
Biological process: carbohydrate metabolic process; viral budding from plasma membrane
Cellular component: virion membrane; host cell plasma membrane; integral to membrane
Molecular function: metal ion binding; exo-alpha-(2->3)-sialidase activity; exo-alpha-(2->6)-sialidase activity; exo-alpha-(2->8)-sialidase activity

## References
PMID 16192481, PMID 15567494, PMID 15744059, PMID 3369945

Protein: Neuraminidase (gene NA, UniProt P11485, HMDBP14366)